Data on one enzyme class from the literature (BRENDA)
Reaction: (2E,6E)-farnesyl diphosphate = (+)-germacrene D + diphosphate

Reaction and mechanism:
- (2E,6E)-farnesyl diphosphate = (+)-germacrene D + diphosphate (the initial step is abstraction of the diphosphate moiety under ring closure to yield germacrenyl cation. The next step is a 1,2-hydride shift of H-7 into the isopropyl group, generating a germacrenyl cation with the positive charge at position 7. The cation undergoes a 1,2-hydride shift of H-6 yielding a cation with positive charge at position 6. During this step the configuration at C-7 is fixed. Finally, the cation is deprotonated at C-15 and the positive charge is quenched by two electron pair shifts to generate (+)-germacrene D); Solidago canadensis [Schmidt 1999]

Natural substrates and products:
- (2E,6E)-farnesyl diphosphate -> (+)-germacrene D + diphosphate; Chengiopanax sciadophylloides [Hattan 2018]

Substrates and products:
- no substrate: geranyl diphosphate; Zingiber officinale [Picaud 2006]
- (2E,6E)-farnesyl diphosphate -> (+)-germacrene D + diphosphate; Solidago canadensis [Prosser 2004, Schmidt 1999, Exnowitz 2012]
- (2E,6E)-farnesyl diphosphate -> (+)-germacrene D + diphosphate (product: products are 50.2% (+)-germacrene D, 17.1% germacrene B, plus a number of minor products); Zingiber officinale [Picaud 2006]
- (2E,6E)-farnesyl diphosphate -> (+)-germacrene D + diphosphate (product: single product, exclusively synthesizes the (+)-configuration of germacrene D); Actinidia deliciosa [Nieuwenhuizen 2009]

Metals and ions:
- divalent cation absolutely required, inactive with Cu2+ or Zn2+; Zingiber officinale [Picaud 2006]
- divalent cation required; Actinidia deliciosa [Nieuwenhuizen 2009]
- Co2+ (1 mM, 33% of the activity with Mg2+); Zingiber officinale [Picaud 2006]
- Mg2+ (maximum activity at 0.1 mM); Zingiber officinale [Picaud 2006]
- Mg2+ (preferred over Mn2+); Actinidia deliciosa [Nieuwenhuizen 2009]
- Mg2+ (required. Bi-dentate Mg2+-binding by residue 303 is not obligatory); Solidago canadensis [Prosser 2004]
- Mn2+ (0.1 mM, 24% of the activity with Mg2+); Zingiber officinale [Picaud 2006]
- Mn2+ (43% of the maximal velocity in presence of Mg2+); Actinidia deliciosa [Nieuwenhuizen 2009]
- Ni2+ (0.5 mM, 6% of the activity with Mg2+); Zingiber officinale [Picaud 2006]

KM:
- 0.0025 mM for (2E,6E)-farnesyl diphosphate (pH 7.5, 30°C, presence of Mg2+); Actinidia deliciosa [Nieuwenhuizen 2009]
- 0.003 mM for (2E,6E)-farnesyl diphosphate (25°C, pH not specified in the publication); Solidago canadensis [Prosser 2004]
- 0.379 mM for (2E,6E)-farnesyl diphosphate (pH 7.8, 12°C); Solidago canadensis [Exnowitz 2012]

kcat:
- 0.017 s-1 for (2E,6E)-farnesyl diphosphate (pH 7.5, 30°C, presence of Mg2+); Actinidia deliciosa [Nieuwenhuizen 2009]
- 0.02 s-1 for (2E,6E)-farnesyl diphosphate (25°C, pH not specified in the publication); Solidago canadensis [Prosser 2004]
- 0.04 s-1 for (2E,6E)-farnesyl diphosphate (pH 7.8, 12°C); Solidago canadensis [Exnowitz 2012]

kcat/KM:
- 6.7 mM-1 s-1 for (2E,6E)-farnesyl diphosphate (25°C, pH not specified in the publication); Solidago canadensis [Prosser 2004]
- 6.7 mM-1 s-1 for (2E,6E)-farnesyl diphosphate (pH 7.5, 30°C, presence of Mg2+); Actinidia deliciosa [Nieuwenhuizen 2009]

Localisation:
- cytoplasm; Actinidia deliciosa [Nieuwenhuizen 2009]

Source tissue:
- flower (expression is significantly higher in flowers than in leaf tissue. Expression increases at 08.00 h and then drops to about a half by 20.00 h); Actinidia deliciosa [Nieuwenhuizen 2009]
- leaf; Chengiopanax sciadophylloides [Hattan 2018]
- leaf (expression is significantly higher in flowers than in leaf tissue); Actinidia deliciosa [Nieuwenhuizen 2009]

Variants:
- N303D (mimicking of corresponding amino acid in (-)-germacrene D synthase Sc19. Kinetic data similar to wild-type); Solidago canadensis [Prosser 2004]
- N303E (less than 0.25% of wild-type activity); Solidago canadensis [Prosser 2004]

Subunits:
- x * 63800, calculated, x * 60000, SDS-PAGE; Zingiber officinale [Picaud 2006]
- x * 64802, calculated; Solidago canadensis [Prosser 2004]
- x * 65200, calculated; Actinidia deliciosa [Nieuwenhuizen 2009]

Molecular weight:
- 60000 Da (x * 63800, calculated, x * 60000, SDS-PAGE); Zingiber officinale [Picaud 2006]
- 63800 Da (x * 63800, calculated, x * 60000, SDS-PAGE); Zingiber officinale [Picaud 2006]
- 64802 Da (x * 64802, calculated); Solidago canadensis [Prosser 2004]
- 65200 Da (x * 65200, calculated); Actinidia deliciosa [Nieuwenhuizen 2009]

pH optimum:
- 7.5; Zingiber officinale [Picaud 2006]

pH range:
- 6.5-9 (almost completely inactive below and above); Zingiber officinale [Picaud 2006]

pI:
- 5.6 (calculated); Zingiber officinale [Picaud 2006]
- 6.5 (calculated); Actinidia deliciosa [Nieuwenhuizen 2009]

Cloning:
- Agrobacterium tumefaciens-mediated expression in Nicotiana benthamiana; Actinidia deliciosa [Nieuwenhuizen 2009]
- expressed in Escherichia coli; Chengiopanax sciadophylloides [Hattan 2018]
- expression in Escherichia coli; Solidago canadensis, Zingiber officinale [Prosser 2004, Picaud 2006, Picaud 2007]

Purification:
- recombinant protein; Zingiber officinale [Picaud 2006]

Application:
- analysis (use of NMR spectroscopy as a tool to analyze the kinetics of enzyme reactions using progress curves. The protocol presented is also a simple and direct approach for the measurement of enzyme kinetics in the presence of synthetic inhibitors. The conversion of farnesyl diphosphate into (+)-germacrene D by the enzyme germacrene D synthase involves an amphiphilic substrate forming micelles and a water insoluble product. Using proper controls, the conversion can well be analyzed by the progress curve approach using the Lambert W function); Solidago canadensis [Exnowitz 2012]
- synthesis (improved conditions for expression of Zingiber officinale (+)-germacrene synthase in Escherichia coli. Comparison of bacterial strains; BL21 (DE3), BL21 (DE3) Tuner BL21(DE3) pLysS and BL21 (DE3) pLysS Tuner using different inducing agents. The change between BL21 (DE3) cells and BL21 (DE3) Tuner, induced with IPTG, leads to a twofold increase in enzyme activity in the soluble fraction while a reduction in activity is observed when using the pLysS strains. The same doubling of activity is observed for germacrene synthase when the commonly used BL.21 (DE3) is induced with The Inducer. Addition of 2.5 mM glycine betaine and 660 mM sorbitol to the bacterial growth media results in reduction of growth rate and biomass yield but under these conditions the best overall protein production is obtained); Zingiber officinale [Picaud 2007]

Enzyme: EC 4.2.3.77: (+)-germacrene D synthase.
Class: Lyases > Carbon-oxygen lyases > Acting on phosphates
Synonyms: GDS, GDS1, Sc11
MetaCyc pathways: germacrene biosynthesis
Protein:
- Solidago canadensis, Chengiopanax sciadophylloides [Schmidt 1999, Hattan 2018]
- 11 (Q70EZ7); Solidago canadensis [Prosser 2004]
- 19 (Q70EZ6); Solidago canadensis [Exnowitz 2012]
- Adgerd (Q32W37); Actinidia deliciosa [Nieuwenhuizen 2009]
- Q0VHD6; Zingiber officinale [Picaud 2006, Picaud 2007]
Names used:
- GDS; Zingiber officinale [Picaud 2006]
- GDS1; Actinidia deliciosa [Nieuwenhuizen 2009]
- Sc11; Solidago canadensis [Prosser 2004]
- TPS2; Chengiopanax sciadophylloides [Hattan 2018]

References:
[Prosser 2004] Prosser, I.; Altug, I.G.; Phillips, A.L.; Koenig, W.A.; Bouwmeester, H.J.; Beale, M.H. Enantiospecific (+)- and (-)-germacrene D synthases, cloned from goldenrod, reveal a functionally active variant of the universal isoprenoid-biosynthesis aspartate-rich motif (2004), Arch. Biochem. Biophys., 432, 136-144.
[Schmidt 1999] Schmidt, C.O.; Bouwmeester, H.J.; Franke, S.; Konig, W.A. Mechanisms of the biosynthesis of sesquiterpene enantiomers (+)- and (-)-germacrene D in Solidago canadensis (1999), Chirality, 11, 353-362.
[Picaud 2006] Picaud, S.; Olsson, M.E.; Brodelius, M.; Brodelius, P.E. Cloning, expression, purification and characterization of recombinant (+)-germacrene D synthase from Zingiber officinale (2006), Arch. Biochem. Biophys., 452, 17-28.
[Picaud 2007] Picaud, S.; Olsson, M.E.; Brodelius, P.E. Improved conditions for production of recombinant plant sesquiterpene synthases in Escherichia coli (2007), Protein Expr. Purif., 51, 71-79.
[Nieuwenhuizen 2009] Nieuwenhuizen, N.J.; Wang, M.Y.; Matich, A.J.; Green, S.A.; Chen, X.; Yauk, Y.-K.; Beuning, L.L.; Atkinson, R.G. Two terpene synthases are responsible for the major sesquiterpenes emitted from the flowers of kiwifruit (Actinidia deliciosa) (2009), J. Exp. Bot., 60, 3203-3219.
[Exnowitz 2012] Exnowitz, F.; Meyer, B.; Hackl, T. NMR for direct determination of K(m) and V(max) of enzyme reactions based on the Lambert W function-analysis of progress curves (2012), Biochim. Biophys. Acta, 1824, 443-449.
[Hattan 2018] Hattan, J.I.; Shindo, K.; Sasaki, T.; Misawa, N. Isolation and functional characterization of new terpene synthase genes from traditional edible plants (2018), J. Oleo Sci., 67, 1235-1246 .